Combination of DSF/Cu and chemotherapeutic drugs sensitizes breast cancer (BC) cells and their stem cells by targeting various cellular and signaling mechanisms
Revitalizing Cancer Treatment: Exploring the Role of Drug Repurposing. RamaRao Malla, et al. Cancers (Basel). 2024 Apr;16(8). PMC11048531, F2

The combination of DSF/Cu and chemotherapeutic drugs sensitizes breast cancer (BC) cells and their stem cells by targeting various cellular and signaling mechanisms. (a) DSF sensitizes BC cells by inhibiting p-glycoprotein (Pgp) or inducing apoptosis and autophagy through the activation of reactive oxygen species (ROS). It also sensitizes BC cells by inhibiting epithelial-to-mesenchymal transition (EMT) and stemness via the targeting of NF-kB-dependent TGF. DSF further sensitizes BC cells by inhibiting ERK/Snail-dependent mammosphere formation and inhibiting BC cell proliferation by blocking the Akt pathway. Moreover, DSF enhances antitumor immunity by inhibiting myeloid-derived suppressor cells or activating CAR-T cells. (b) The combination of DSF/Cu with paclitaxel (PTX), doxorubicin (DOX), cisplatin (CIS), and 6-thioguanine (6-TG) triggers ROS, which in turn induces apoptosis by upregulating BAX expression via the JNK/MAPK signaling pathway in breast cancer stem cells (BCSCs). ROS also induces autophagy by activating FOXP3 signaling and reduces mammosphere formation in BCSCs by inhibiting ALDH1 via targeting transcription factors SOX2 and OCT4. Additionally, ROS inhibits the proliferation of BCSCs by inhibiting survivin via targeting STAT3 or inducing cell cycle arrest by causing DNA damage. Furthermore, ROS inhibits BCSCs within the tumor by inducing ferroptosis by triggering mitochondrial atrophy

Text mining of the figure suggests these Homo sapiens genes: PGP, BAX, FOXP3, CD44, CD24, STAT3
